Reaction: cis-aconitate [side 1] = cis-aconitate [side 2]
Mass and charge balanced. Transport between compartments.

The same reaction in each source database:
- BiGG: Cis-Aconitate [periplasm] = Cis-Aconitate [extracellular]
- BiGG: Cis-Aconitate [cytosol] = Cis-Aconitate [periplasm]
- BiGG: Cis-aconitate(3-); (1Z)-prop-1-ene-1,2,3-tricarboxylat [model boundary] = Cis-aconitate(3-); (1Z)-prop-1-ene-1,2,3-tricarboxylat [extracellular]
- BiGG: Cis-Aconitate [model boundary] = Cis-Aconitate [extracellular]
- MetaCyc: cis-aconitate [inside] => cis-aconitate [outside]
- ModelSEED: cis-Aconitate [inside] = cis-Aconitate [outside]
- ModelSEED: cis-Aconitate [outside] = cis-Aconitate [inside]

Names: Cisaconitat transport via diffusion extracellular to periplasm; Cisaconitate transport periplasm; Exchange of Cis-Aconitate; Cisaconitate exchange; cis-aconitate transport, external; ACONCtex; R_Intracellular_Cis_Aconitate_transport; CisAconEquiv; R_Intracellular_Cis_Aconitate_transport_between_cytosol_and_peroxisome; R_cxTrasport_C00417

Source identifiers: BiGG ACONCtex, BiGG ACONCtupp, BiGG EX_HC00342_e, BiGG EX_acon_C_e, MetaCyc TRANS-RXN-375, ModelSEED rxn12788, ModelSEED rxn30639, ModelSEED rxn31568
MetaNetX MNXR95381
